Pathway: L-proline biosynthesis
Organism: Kineococcus radiotolerans (strain ATCC BAA-149 / DSM 14245 / SRS30216)

Class: Amino-acid biosynthesis

Sub-pathway: L-glutamate 5-semialdehyde from L-glutamate
Step 2 of 2: Gamma-glutamyl phosphate reductase, gene proA (Krad_3452), UniProt A6WDM6, EC 1.2.1.41
  L-glutamate 5-semialdehyde + phosphate + NADP(+) = L-glutamyl 5-phosphate + NADPH + H(+) [RHEA:19541]
  Location: Cytoplasm
  Evidence for the pathway: by sequence model
